Organism: Homo sapiens
Source: CORUM
Purification: molecular sieving; chromatography technology
Reference: PMID 11809878

Subunits (7):
- LIG4 (DNA ligase 4): DNA ligase 4
- MRE11 (MRE11 double strand break repair nuclease): Double-strand break repair protein MRE11
- NBN (nibrin): Nibrin
- RAD50 (RAD50 double strand break repair protein): DNA repair protein RAD50
- XRCC4 (X-ray repair cross complementing 4): DNA repair protein XRCC4
- XRCC5 (X-ray repair cross complementing 5): X-ray repair cross-complementing protein 5
- XRCC6 (X-ray repair cross complementing 6): X-ray repair cross-complementing protein 6

Complex: DNA double-strand break end-joining complex
Functions: DNA binding; nucleus; DNA repair; DNA damage response
